Type: synthetic organic

Targets:
1. Bruton tyrosine kinase [BTK] (inhibitor, inhibition; pIC50 9.3; human)
2. YES proto-oncogene 1, Src family tyrosine kinase [YES1] (inhibitor, inhibition; pIC50 6.1; human)

Ligand: spebrutinib